PTGDS: pathway-derived functional interactions
Reactome functional interaction network. Organism: Homo sapiens.

PTGDS is acted on by [expression control] FOS, JUN, POU2F1, TFAP2A.